Compound: Atractyloside D
KEGG compound C17861

[Properties]
Formula: C27H46O12
Exact mass: 562.2989
Mol weight: 562.65

[Cross-references]
PubChem: 163311862
ChEBI: 176953
